Organism: Saccharopolyspora erythraea (strain ATCC 11635 / DSM 40517 / JCM 4748 / NBRC 13426 / NCIMB 8594 / NRRL 2338)

Sub-pathway: heme O from protoheme
Step 1 of 1: Protoheme IX farnesyltransferase 1, gene ctaB1 (SACE_1312), UniProt A4F9B0, EC 2.5.1.141
  heme b + (2E,6E)-farnesyl diphosphate + H2O = Fe(II)-heme o + diphosphate [RHEA:28070]
  Location: Cell membrane; Multi-pass membrane protein
  Evidence for the pathway: by sequence model
Step 1 of 1: Protoheme IX farnesyltransferase 2, gene ctaB2 (SACE_2161), UniProt A4FBP2, EC 2.5.1.141
  heme b + (2E,6E)-farnesyl diphosphate + H2O = Fe(II)-heme o + diphosphate [RHEA:28070]
  Location: Cell membrane; Multi-pass membrane protein
  Function: Converts heme B (protoheme IX) to heme O by substitution of the vinyl group on carbon 2 of heme B porphyrin ring with a hydroxyethyl farnesyl side group.
  Evidence for the pathway: by sequence model

Pathway: heme O biosynthesis (porphyrin-containing compound metabolism) in Saccharopolyspora erythraea (strain ATCC 11635 / DSM 40517 / JCM 4748 / NBRC 13426 / NCIMB 8594 / NRRL 2338).
